Pathway: glutathione biosynthesis
Organism: Listeria monocytogenes serovar 1/2a (strain ATCC BAA-679 / EGD-e)

Class: Sulfur metabolism

Sub-pathway: glutathione from L-cysteine and L-glutamate
Step 1 of 2: Glutathione biosynthesis bifunctional protein GshAB, gene gshAB (lmo2770), UniProt Q8Y3R3, EC 6.3.2.2, 6.3.2.3
  L-cysteine + L-glutamate + ATP = gamma-L-glutamyl-L-cysteine + ADP + phosphate + H(+) [RHEA:13285]
  gamma-L-glutamyl-L-cysteine + glycine + ATP = glutathione + ADP + phosphate + H(+) [RHEA:13557]
  Cofactors: Mg(2+), Mn(2+)
  Function: Synthesizes glutathione from L-glutamate and L-cysteine via gamma-L-glutamyl-L-cysteine.
  Evidence for the pathway: by sequence model
Step 2 of 2: Glutathione biosynthesis bifunctional protein GshAB, gene gshAB (lmo2770), UniProt Q8Y3R3, EC 6.3.2.2, 6.3.2.3
  L-cysteine + L-glutamate + ATP = gamma-L-glutamyl-L-cysteine + ADP + phosphate + H(+) [RHEA:13285]
  gamma-L-glutamyl-L-cysteine + glycine + ATP = glutathione + ADP + phosphate + H(+) [RHEA:13557]
  Cofactors: Mg(2+), Mn(2+)
  Evidence for the pathway: by sequence model
